MNXR164353: L-alanine--[L-alanyl-carrier protein] ligase

Reaction: L-alanine (MNXM1105732) + a PhsB non-ribosomal peptide synthase (MNXM163723) + ATP (MNXM3) = diphosphate (MNXM11) + L-alanyl-[PhsB non-ribosomal peptide synthase] (MNXM164862) + AMP (MNXM728294)
Mass and charge balanced.
EC numbers: 6.2.1.67 (L-alanine--[L-alanyl-carrier protein] ligase)

The same reaction in each source database:
- MetaCyc RXN-19481: L-alanine + a PhsB non-ribosomal peptide synthase + ATP => L-alanyl-[PhsB non-ribosomal peptide synthase] + AMP + diphosphate
